Organism: Thermosynechococcus vestitus (strain NIES-2133 / IAM M-273 / BP-1)

Sub-pathway: S-methyl-5-thio-alpha-D-ribose 1-phosphate from S-methyl-5'-thioadenosine (phosphorylase route)
Step 1 of 1: S-methyl-5'-thioadenosine phosphorylase, gene mtnP (tlr1281), UniProt Q8DJE4, EC 2.4.2.28
  S-methyl-5'-thioadenosine + phosphate = 5-(methylsulfanyl)-alpha-D-ribose 1-phosphate + adenine [RHEA:11852]
  Function: Catalyzes the reversible phosphorylation of S-methyl-5'-thioadenosine (MTA) to adenine and 5-methylthioribose-1-phosphate. Involved in the breakdown of MTA, a major by-product of polyamine biosynthesis. Responsible for the first step in the methionine salvage pathway after MTA has been generated from S-adenosylmethionine. Has broad substrate specificity with 6-aminopurine nucleosides as preferred substrates.
  Evidence for the pathway: by sequence model

Sub-pathway: L-methionine from S-methyl-5-thio-alpha-D-ribose 1-phosphate
Step 1 of 6: Methylthioribose-1-phosphate isomerase, gene mtnA (tll1061), UniProt Q8DK09, EC 5.3.1.23
  5-(methylsulfanyl)-alpha-D-ribose 1-phosphate = 5-(methylsulfanyl)-D-ribulose 1-phosphate [RHEA:19989]
  Function: Catalyzes the interconversion of methylthioribose-1-phosphate (MTR-1-P) into methylthioribulose-1-phosphate (MTRu-1-P).
  Evidence for the pathway: by sequence model

Pathway: L-methionine biosynthesis via salvage pathway (amino-acid biosynthesis) in Thermosynechococcus vestitus (strain NIES-2133 / IAM M-273 / BP-1).
